Organism: Bacillus subtilis 168
Source: SubtiWiki functional category

Genes and their functions:
- cwlK (BSU_02810): cell wall turnover
   product: peptidoglycan hydrolytic L,D-endopeptidase
   reaction: cleaves the peptide bond between L-Ala (position 1 in the peptioglycan peptide) and D-Glu (position 2) [PMID 18266855]
   localization: cell membrane [PMID 17588176]
- cwlO (BSU_34800): cell wall synthesis, cell elongation
   product: endopeptidase-type autolysin
   reaction: cleaves the peptide bond between D-Glu (position 2 in the peptioglycan peptide) and m-diamino pimelic acid (position 3) [PMID 18266855]; degradation of gamma-polyglutamic acid [PMID 29458655]
   effectors: cwlO requires activation by ftsE-ftsX [PMID 23869552, 23855774]; activity requires functional mbl [PMID 23869552]; both enzymatic activities are inhibited by interaction with iseA [PMID 29458655]
   localization: extracellular (signal peptide) [PMID 18957862]; localizes to the outer lateral sidewall of the cell (via the N-terminal domain) [PMID 22139507]; cell membrane in a ftsX-dependent manner [PMID 23869552]
- cwlS (BSU_19410): cell separation
   product: D,L-endopeptidase, peptidoglycan hydrolase
   reaction: cleaves the peptide bond between D-Glu (position 2 in the peptioglycan peptide) and m-diamino pimelic acid (position 3) [PMID 18266855]; degradation of gamma-polyglutamic acid [PMID 29458655]; Hydrolysis of gamma-D-glutamyl bonds to the L-terminus (position 7) of meso-diaminopimelic acid (meso-A(2)pm) in 7-(L-Ala-gamma-D-Glu)-meso-A(2)pm and 7-(L-Ala-gamma-D-Glu)-7-(D-Ala)-meso-A(2)pm. It is required that the D-terminal amino and carboxy groups of meso-A(2)pm are unsubstituted (according to UniProt)
   effectors: both enzymatic activities are inhibited by interaction with iseA [PMID 29458655]
   localization: localizes to cell septa and poles [PMID 22139507]
- lytE (BSU_09420): major autolysin, cell elongation and separation
   product: cell wall hydrolase (major autolysin),endopeptidase-type autolysin
   EC: 3.4.-.-
   reaction: cleaves the peptide bond between D-Glu (position 2 in the peptioglycan peptide) and m-diamino pimelic acid (position 3) [PMID 18266855]; degradation of gamma-polyglutamic acid [PMID 29458655]
   effectors: activity requires functional mreB and mreBH [PMID 23869552, 16950129]; both enzymatic activities are inhibited by interaction with iseA [PMID 29458655]; activity is inhibited by Mg2+ [PMID 35064120]
   localization: binds the cell wall [PMID 21261835]; localizes to cell septa, poles and lateral sidewall of the cell (via the N-terminal domain) [PMID 22139507]; localization to lateral cell wall depends on the interaction with mreBH [PMID 23869552]
- lytF (BSU_09370): cell separation
   product: gamma-D-glutamate-meso-diaminopimelate muropeptidase (minor autolysin)
   EC: 3.4.-.-
   reaction: cleaves the peptide bond between D-Glu (position 2 in the peptioglycan peptide) and m-diamino pimelic acid (position 3) [PMID 18266855]; degradation of gamma-polyglutamic acid [PMID 29458655]
   effectors: both enzymatic activities are inhibited by interaction with iseA [PMID 29458655]
   localization: secreted (according to Swiss-Prot); localizes to cell septa and poles on the vegetative cell surface, this depends on the presence of lipoteichoic acids (ltaS) [PMID 25288647, 22139507]; for an analysis of motion of lytF, see [PMID 38381561]
- lytH (BSU_32340): endospore cortex maturation
   product: peptidoglycan hydrolase
   reaction: cleaves the peptide bond between L-Ala (position 1 in the peptioglycan peptide) and D-Glu (position 2) [PMID 18266855]
- yqgT (BSU_24830): cell wall metabolism
   product: peptidoglycan hydrolase
   reaction: cleaves the peptide bond between D-Glu (position 2 in the peptioglycan peptide) and m-diamino pimelic acid (position 3) [PMID 18266855]; has both endopeptidase and carboxypeptidase activities [PMID 18266855]
   cofactors: Zn
   localization: extracellular space (according to UniProt)

This is the category Endopeptidases

Parent categories: Cellular processes > Cell envelope and cell division > Cell wall degradation/ turnover
